A biochemical reaction

Equation:
UDP-N-acetyl-alpha-D-glucosamine + Dolichyl phosphate <=> UMP + N-Acetyl-D-glucosaminyldiphosphodolichol

Compounds:
* UDP-N-acetyl-alpha-D-glucosamine (C00043, C17H27N3O17P2)
* UMP (C00105, C9H13N2O9P)
* Dolichyl phosphate (C00110, C20H37O4P(C5H8)n)
* N-Acetyl-D-glucosaminyldiphosphodolichol (C04500, C28H51NO12P2(C5H8)n)

Substrate-product pairs:
* UDP-N-acetyl-alpha-D-glucosamine / UMP (RC00002)
* Dolichyl phosphate / N-Acetyl-D-glucosaminyldiphosphodolichol (RC00002)

Name of this reaction: UDP-N-acetyl-D-glucosamine:dolichyl-phosphate N-acetyl-D-glucosamine phosphotransferase
KEGG reaction R01007

Enzymes:
* UDP-N-acetylglucosamine---dolichyl-phosphate N-acetylglucosaminephosphotransferase (EC 2.7.8.15)

Comment:
* Same as: R05969

Cross-references:
* RHEA: 13292
